Regulated entity: TELO2
Type: protein
Organism: Homo sapiens
Identifier: Q9Y4R8
Protein name: Telomere length regulation protein TEL2 homolog

Curated causal relations that act on it:
FBXO9 (F-box only protein 9) destabilizes TELO2 by binding.
  Evidence (PMID 23263282; Homo sapiens, HEK-293 cell): Here we report that Tel2 and Tti1 are targeted for degradation within mTORC1 by the SCFFbxo9 ubiquitin ligase to adjust mTOR signalling to growth factor availability. The interaction between Tel2/Tti1 and Fbxo9 identified by mass spectrometry suggests that SCFFbxo9 is probably the ubiquitin ligase that mediates degradation of both proteins.

CSNK2A1 (Casein kinase II subunit alpha) down-regulates TELO2 by phosphorylation at Ser491 (GSDSDLDsDDEFVPY), Ser487 (AQLAGSDsDLDSDDE).
  Evidence (PMID 23263282; Homo sapiens): Here we report that tel2 and tti1 are targeted for degradation within mtorc1 by the scffbxo9 ubiquitin ligase to adjust mtor signalling to growth factor availability. This process is primed by ck2, which translocates to the cytoplasm to mediate mtorc1-specific phosphorylation of tel2/tti1. Here, we show that tel2 is constitutively phosphorylated on conserved serines 487 and 491 by casein kinase 2 (ck2)
  Evidence (PMID 20864032; Homo sapiens): Here we report that tel2 and tti1 are targeted for degradation within mtorc1 by the scffbxo9 ubiquitin ligase to adjust mtor signalling to growth factor availability. This process is primed by ck2, which translocates to the cytoplasm to mediate mtorc1-specific phosphorylation of tel2/tti1. Here, we show that tel2 is constitutively phosphorylated on conserved serines 487 and 491 by casein kinase 2 (ck2)
  Evidence (PMID 20864032; Homo sapiens): Here we report that tel2 and tti1 are targeted for degradation within mtorc1 by the scffbxo9 ubiquitin ligase to adjust mtor signalling to growth factor availability. This process is primed by ck2, which translocates to the cytoplasm to mediate mtorc1-specific phosphorylation of tel2/tti1. ere, we show that tel2 is constitutively phosphorylated on conserved serines 487 and 491 by casein kinase 2 (ck2)
  Evidence (PMID 23263282; Homo sapiens): Here we report that tel2 and tti1 are targeted for degradation within mtorc1 by the scffbxo9 ubiquitin ligase to adjust mtor signalling to growth factor availability. This process is primed by ck2, which translocates to the cytoplasm to mediate mtorc1-specific phosphorylation of tel2/tti1. ere, we show that tel2 is constitutively phosphorylated on conserved serines 487 and 491 by casein kinase 2 (ck2)

Cullin 1-RBX1-Skp1 (complex: RBX1, SKP1, CUL1) destabilizes TELO2 by polyubiquitination.
  Evidence (PMID 23263282; Homo sapiens, HEK-293 cell): Here we report that Tel2 and Tti1 are targeted for degradation within mTORC1 by the SCFFbxo9 ubiquitin ligase to adjust mTOR signalling to growth factor availability. The interaction between Tel2/Tti1 and Fbxo9 identified by mass spectrometry suggests that SCFFbxo9 is probably the ubiquitin ligase that mediates degradation of both proteins.